Calvin-Benson-Bassham cycle

Organisms with evidence: Vitis vinifera, Populus trichocarpa, Chlamydomonas reinhardtii, Arabidopsis thaliana, Arabidopsis thaliana
Source: PlantCyc 17.0

Reactions in order:
1. D-glyceraldehyde 3-phosphate <=> glycerone phosphate (EC 5.3.1.1)
   enzyme: triose-phosphate isomerase [Arabidopsis thaliana], encoded by AT3G55440; evidence: PMID 12881492. Note: A triose-phosphate isomerase (TGI)-encoding gene of Arabidopsis thaliana was cloned through PCR amplification and expressed in E. coli from which recombinant enzymes were extracted. The enzyme proved to be very labile in the absence of bovine serum albumine (BSA) which, being rich in cysteine residues, serves as an antioxidant stabilizing agent. Under these conditions, the enzyme was shown to have triose-phosphate isomerase activity. The activity of the enzyme is reduced to less than 20% in the presence of 2.5 mM glutathione disulfide. This inactivation is reversible by addition of glutathione. In the absence of BSA or L-dithiothreitol, the recombinant enzyme was rapidly and irreversibly inactivated, suggesting that it is subject to spontaneous oxidation. This phenomenon is promoted by the addition of glutathione.
   enzyme: triosephosphate isomerase [Secale cereale], gene not recorded; inhibited by p-hydroxymercuribenzoate, copper sulfate, 2-phospho-D-glycerate (competitive), arsenate (competitive), iodoacetate. Note: A chloroplastic triose-phosphate isomerase (cpTGI) was isolated from the green leaves of six-day-old winter rye (Secale cereale L. cv.Petkus) plants. The protein was purified 256-fold to homogeneity and its kinetic properties assessed.
   enzyme: triosephosphate isomerase [Secale cereale], gene not recorded; inhibited by 2-phosphoglycolate (competitive), copper sulfate, p-hydroxymercuribenzoate, iodoacetate, arsenate (competitive). Note: A cytosolic triose-phosphate isomerase (cTGI) was isolated from the leaves of winter rye (Secale cereale L. cv.Petkus) plants. The protein was purified 369-fold to homogeneity and its kinetic properties assessed.
   enzyme: triose phosphate isomerase [Pisum sativum], gene not recorded; inhibited by ATP, succinate, β-D-fructofuranose 6-phosphate, β-D-fructofuranose 1,6-bisphosphate, 2-phosphoglycolate, β-D-glucose 6-phosphate, chloroacetol-phosphate (irreversible), α-D-glucopyranose 1-phosphate, 2-phospho-D-glycerate (competitive), citrate, 2,3-diphospho-D-glycerate (competitive), phosphoenolpyruvate (competitive), 3-phospho-D-glycerate (competitive). Note: Triose phosphate isomerases catalyze the reversible isomerization of D-glyceraldehyde-3-phosphate and dihydroxyacetone-phosphate. The isozyme isolated from Pisum sativum seeds shows a broad pH optimum from 6.8 to 8.8. The enzyme has been shown to have many inhibitors of which phosphoenolpyruvate (PEP), 2-P-glycerate, 3-P-glycerate and 2-P-glycolate were the strongest, with respective Ki values of 0.1 μM, 6 μM, 50 μM, and 0.6 μM. PEP and 2-P-glycolate were shown to protect the enzyme from inactivation by either heat or chloroacetol-P.
   enzyme: triose-phosphate isomerase [Arabidopsis thaliana], encoded by AT2G21170; located in chloroplast; evidence: PMID 20097871. Note: This enzyme appears to be important for allowing seedlings to make use of seed energy stores before they can become autotrophic. pdTPI had an activity of 32.2 nmol min^-1 mg^-1 when assayed in vitro. A ptPDI mutant with reduced transcript levels (SALK_152526) is severely stunted in growth. The seeds germinate at a rate comparable to wild type seeds but they begin to show aberrant phenotypes 3 to 4 days post-germination. Their cotyledons are paler and their primary roots are shorter than in wild type seedlings. The mutants have fewer chloroplasts per cell and the chloroplast differentiation seems to be delayed. They have fewer starch granules in their stroma. These mutants grow like wild type seedlings under dark-grown conditions. Light-grown pdtpi mutant tissue has roughly 40% less triose phosphate isomerase activity than comparable wild-type tissue. pdtpi seedlings also have elevated levels of glycerol, glycerol-3-phosphate, and dihydroxyacetone phosphate (DHAP) and reduced levels of glyceraldehyde-3-phosphate. The level of methylglyoxal (MG) is doubled in mutant seedlings. Total lipid content is slightly reduced, but there are notable differences between various lipid components (e.g. MGDG vs. DGDG). Overall the changes in composition indicate an enhancement of the eukaryotic galactolipid biosynthesis pathway and a decrease in the prokaryotic pathway variant. DHAP and MG accumulation in the mutant may be responsible for many of the aberrant phenotypes.
   follows step 13
2. glycerone phosphate + D-glyceraldehyde 3-phosphate <=> β-D-fructofuranose 1,6-bisphosphate (EC 4.1.2.13)
   enzyme: fructose-1,6-bisphosphate aldolase [Zea mays], gene not recorded (protein chloroplastic fructose-bisphosphate aldolase); evidence: PMID 16664617. Note: A chloroplastic enzyme with fructose-1,6-bisphosphate aldolase activity was isolated from the leaves of well developed corn (Zea mays L. Inrafrueh) plants. This enzyme was separated from its cytosolic homolog isolated simultaneously (see cytosolic fructose-bisphosphate aldolase). In addition to fructose-1,6-bisphosphate, the enzyme was shown to catalyze the aldol cleavage of fructose-1-phosphate. The chrloroplastic enzyme represented 95.5% of the total leaf aldolase activity. Additionally, this chloroplast aldolase was shown to have a Km (F1,6P) value 5 times higher than that of the cytosol aldolase. However, the Km (F1P) values for either enzymes are relatively similar.
   enzyme: fructose-1,6-bisphosphate aldolase [Pisum sativum], gene not recorded (protein cytosolic fructose-bisphosphate aldolase); evidence: PMID 16664617. Note: A cytosolic enzyme with fructose-1,6-bisphosphate aldolase activity was isolated from the shoots of well developed pea (Pisum sativum) plants. This enzyme was separated from its plastidic homolog isolated simultaneously (see chloroplastic fructose-bisphosphate aldolase). In addition to β-D-fructofuranose 1,6-bisphosphate, the enzyme was shown to catalyze the aldol cleavage of β-D-fructofuranose 1-phosphate. The cytosolic enzyme represented 9% of the total leaf aldolase activity. Additionally, this cytosol aldolase was shown to have a Km (F1,6P) value 5 times smaller than that of the chloroplast aldolase. However, the Km (F1P) values for either enzymes are relatively similar.
   enzyme: fructose-1,6-biphosphate aldolase [Pisum sativum], gene not recorded. Note: Fructose-1,6-biphosphate aldolase isolated from Pisum sativum is a homotetrameric class I aldolase (activity independent upon divalent cations) which was shown to catalyze the reversible cleavage of fructose-1,6-biphosphate into glyceraldehyde-3-phosphate and dihydroxyacetone. Like many other aldolases this enzyme could convert both fructose-1,6-biphosphate and fructose-1-phosphate.
   enzyme: fructose-1,6-bisphosphate aldolase [Pisum sativum], gene not recorded (protein chloroplastic fructose-bisphosphate aldolase); evidence: PMID 16664617. Note: A chloroplastic enzyme with fructose-1,6-bisphosphate aldolase activity was isolated from the shoots of well developed pea (Pisum sativum) plants. This enzyme was separated from its cytosolic homolog isolated simultaneously (see cytosolic fructose-bisphosphate aldolase). In addition to β-D-fructofuranose 1,6-bisphosphate, the enzyme was shown to catalyze the aldol cleavage of β-D-fructofuranose 1-phosphate. The chrloroplastic enzyme represented 91% of the total leaf aldolase activity. Additionally, this chloroplast aldolase was shown to have a Km (F1,6P) value 5 times higher than that of the cytosol aldolase. However, the Km (F1P) values for either enzymes are relatively similar.
   enzyme: fructose-1,6-bisphosphate aldolase [Vigna radiata], gene not recorded; inhibited by ATP, D-ribose 5-phosphate (competitive), ADP (competitive), AMP (competitive); evidence: PMID 15896364. Note: A cytosolic class I (non-metal requiring) fructose-1,6-bisphosphate aldolase was isolated from 30 h-germinated Mung beans (Vigna radiata). The enzyme was purified 1078-fold to a final specific activity of 15.1 U.mg-1. The native enzyme appears to be a homotetramer of 160 kDa (assessed by gel filtration). In addition to β-D-fructofuranose 1,6-bisphosphate, it was shown that the enzyme could also catalyze the aldol cleavage of D-sedoheptulose 1,7-bisphosphate. The enzyme was, however, unable to catalyze the conversion of β-D-fructofuranose 1-phosphate and β-D-fructofuranose 6-phosphate.
   enzyme: fructose-1,6-bisphosphate aldolase [Spinacia oleracea], gene not recorded (protein cytosolic fructose-bisphosphate aldolase); evidence: PMID 16664617. Note: A cytosolic enzyme with fructose-1,6-bisphosphate aldolase activity was isolated from the leaves of well developed spinach (Spinacia oleracea L. Monopa) plants. This enzyme was separated from its plastidic homolog isolated simultaneously (see chloroplastic fructose-bisphosphate aldolase). In addition to β-D-fructofuranose 1,6-bisphosphate, the enzyme was shown to catalyze the aldol cleavage of β-D-fructofuranose 1-phosphate. The cytosolic enzyme represented 8% of the total leaf aldolase activity. Additionally, this cytosol aldolase was shown to have a Km (F1,6P) value 5 times smaller than that of the chloroplast aldolase. However, the Km (F1P) values for either enzymes are relatively similar.
   enzyme: fructose-1,6-bisphosphate aldolase [Spinacia oleracea], gene not recorded (protein chloroplastic fructose-bisphosphate aldolase); evidence: PMID 16664617. Note: A chloroplastic enzyme with fructose-1,6-bisphosphate aldolase activity was isolated from the leaves of well developed spinach (Spinacia oleracea L. Monopa) plants. This enzyme was separated from its cytosolic homolog isolated simultaneously (see cytosolic fructose-bisphosphate aldolase). In addition to β-D-fructofuranose 1,6-bisphosphate, the enzyme was shown to catalyze the aldol cleavage of β-D-fructofuranose 1-phosphate. The chrloroplastic enzyme represented 92% of the total leaf aldolase activity. Additionally, this chloroplast aldolase was shown to have a Km (F1,6P) value 5 times higher than that of the cytosol aldolase. However, the Km (F1P) values for either enzymes are relatively similar.
   enzyme: fructose-1,6-biphosphate aldolase [Ricinus communis], gene not recorded; activated by D-ribose 5-phosphate; inhibited by D-gluconate 6-phosphate, dehydroascorbate, phosphoenolpyruvate; evidence: PMID 9675026. Note: Fructose-1,6-biphosphate aldolase isolated from the endosperm of Ricinus communis seeds is a homotetrameric class I aldolase (activity independent upon divalent cations) which was shown to catalyze the reversible cleavage of fructose-1,6-biphosphate into glyceraldehyde-3-phosphate and dihydroxyacetone. The purified protein was shown to be relatively heat stable losing 0 and 22% of its original activity when incubated for 5 min at 50 and 60?C, respectively.
   enzyme: fructose-1,6-bisphosphate aldolase [Triticum aestivum], gene not recorded (protein chloroplastic fructose-bisphosphate aldolase); evidence: PMID 16664617. Note: A chloroplastic enzyme with fructose-1,6-bisphosphate aldolase activity was isolated from the leaves of well developed wheat (Triticum aestivum L. Kolibri) plants. This enzyme was separated from its cytosolic homolog isolated simultaneously (see cytosolic fructose-bisphosphate aldolase). In addition to β-D-fructofuranose 1,6-bisphosphate, the enzyme was shown to catalyze the aldol cleavage of β-D-fructofuranose 1-phosphate. The chrloroplastic enzyme represented 86% of the total leaf aldolase activity. Additionally, this chloroplast aldolase was shown to have a Km (F1,6P) value 5 times higher than that of the cytosol aldolase. However, the Km (F1P) values for either enzymes are relatively similar.
   enzyme: fructose-1,6-phosphate aldolase [Zea mays], gene not recorded; evidence: PMID 2751305. Note: Fructose-1,6-biphosphate aldolase isolated from Zea mays subjected to anaerobiosis is a homotetrameric class I aldolase (activity independent upon divalent cations) which was shown to catalyze the reversible cleavage of fructose-1,6-biphosphate into glyceraldehyde-3-phosphate and dihydroxyacetone. Interestingly, this aldolase shows a high activity towards fructose-1,6-biphosphate and fructose-1-phosphate, suggesting that, at least under anaerobic conditions, fructose-1-phosphate may play an important role in glycolysis in C4 plants.
   enzyme: fructose-1,6-bisphosphate aldolase [Zea mays], gene not recorded (protein cytosolic fructose-bisphosphate aldolase); evidence: PMID 16664617. Note: A cytosolic enzyme with fructose-1,6-bisphosphate aldolase activity was isolated from the leaves of well developed corn (Zea mays L. Inrafrueh) plants. This enzyme was separated from its plastidic homolog isolated simultaneously (see chloroplastic fructose-bisphosphate aldolase). In addition to fructose-1,6-bisphosphate, the enzyme was shown to catalyze the aldol cleavage of fructose-1-phosphate. The cytosolic enzyme represented 4.5% of the total leaf aldolase activity. Additionally, this cytosol aldolase was shown to have a Km (F1,6P) value 5 times smaller than that of the chloroplast aldolase. However, the Km (F1P) values for either enzymes are relatively similar.
   enzyme: fructose-1,6-bisphosphate aldolase [Triticum aestivum], gene not recorded (protein cytosolic fructose-bisphosphate aldolase); evidence: PMID 16664617. Note: A cytosolic enzyme with fructose-1,6-bisphosphate aldolase activity was isolated from the leaves of well developed wheat (Triticum aestivum L. Kolibri) plants. This enzyme was separated from its plastidic homolog isolated simultaneously (see chloroplastic fructose-bisphosphate aldolase). In addition to β-D-fructofuranose 1,6-bisphosphate, the enzyme was shown to catalyze the aldol cleavage of β-D-fructofuranose 1-phosphate. The cytosolic enzyme represented 14% of the total leaf aldolase activity. Additionally, this cytosol aldolase was shown to have a Km (F1,6P) value 5 times smaller than that of the chloroplast aldolase. However, the Km (F1P) values for either enzymes are relatively similar.
3. β-D-fructofuranose 1,6-bisphosphate + H2O => β-D-fructofuranose 6-phosphate + phosphate (EC 3.1.3.11)
   enzyme: fructose-1,6-bisphosphatase [Arabidopsis thaliana], encoded by FINS1 (AT1G43670); evidence: PMID 21253566, 10998187, 18811733, 1849642. Note: FINS1 is a fructose-1,6-bisphosphatase based on enzymatic assays performed on Arabidopsis thaliana col protoplasts overexpressing FINS1. Mutation of two conserved serine residues (S126A, S127A) abolishes the enzyme's catalytic activity. Unlike its chloroplastic counterpart cpFBP, FINS1 likely plays a role in sucrose cytosolic metabolism in the light. Therefore, it is not surprising that fins1 mutants have reduced levels of sucrose and have elevated levels of starch during the day. This enzyme, in addition to catalyzing the formation of D-fructose-6-phosphate, appears to play a role in fructose-mediated signaling that is independent of its enzymatic activity. In addition, atcfbp-1 mutants have reduced photosynthetic rates. Although FINS1 is expected to be cytosolic, a GFP-tagged version localizes to the cytoplasm and the nucleus. It is unclear whether its signaling function depends on its nuclear localization. FBPase enzymes typically exist as homotetrameric complexes, but this has not yet been experiementally verified for FINS1. In addition, these enzymes are typically subject to allosteric inhibition by β-D-fructose 2,6-bisphosphate and AMP.
   enzyme: fructose 1,6-bisphosphatase [Arabidopsis thaliana], encoded by HCEF1 (AT3G54050); evidence: PMID 18811733, 1849642, 10581254. Note: Note: The information concerning this enzyme described below was determined using HCEF1 from Arabidopsis thaliana. However, there is no strong evidence that sequence of the HCEF1 protein from Arabidopsis thaliana is notably different from the protein sequence for Arabidopsis thaliana, therefore it seems likely the the proteins will behave in the same manner. HCEF1 is a chloroplastic fructose 1,6-bisphosphatase (FBPase)[PMID 15028209, 16207701, 15448173]. This enzyme likely plays a role in the Calvin-Benson-Bassham cycle in the stroma of the chloroplast [PMID 16207701, 15448173]. Although it is not predicted to have a direct role in cytosolic sucrose formation (which involves the cytosolic FBP), plants with reduced levels of HCEF1 have increased levels of sucrose. They also have net higher photosynthetic rates and higher cyclic electron flow [PMID 20081115, 15448173], in contrast to plants with reduced cytosolic FBP that exhibit a reduction in photosynthesis. FBPase enzymes typically exist as homotetrameric complexes, but this has not yet been experiementally verified for HCEF1. In addition, these enzymes are typically subject to allosteric inhibition by β-D-fructose 2,6-bisphosphate and AMP. Although the cytosolic and chloroplastic versions of this protein are structurally quite similar, the chloroplastic isoforms typically have an extra loop of 20–30 amino acids that contains three cysteines that are required for the disulfide bridge that allows for light-mediated redox-based regulation of this enzyme.
4. β-D-fructofuranose 6-phosphate + D-glyceraldehyde 3-phosphate <=> D-erythrose 4-phosphate + D-xylulose 5-phosphate (EC 2.2.1.1)
   enzyme: transketolase [Arabidopsis thaliana], encoded by AT3G60750
5. glycerone phosphate + D-erythrose 4-phosphate <=> D-sedoheptulose 1,7-bisphosphate (EC 4.1.2.13)
   no enzyme is linked to this step in the database
   follows step 1
6. H2O + D-sedoheptulose 1,7-bisphosphate => D-sedoheptulose 7-phosphate + phosphate (EC 3.1.3.37)
   enzyme: sedoheptulose-1,7-bisphosphatase [Arabidopsis thaliana], encoded by AT3G55800; evidence: PMID 15863701, 7811976. Note: The Arabidopsis gene AT3G55800 was predicted to encode a sedoheptulose-1,7-bisphosphatase (SBPase) based on its sequence similarities with the wheat gene (itself based on similarities with the pig sequence). This gene was subsequently overexpressed in Nicotiana tabacum where its expression was show to correlate with an increase in SBPase activity.
7. D-sedoheptulose 7-phosphate + D-glyceraldehyde 3-phosphate <=> D-ribose 5-phosphate + D-xylulose 5-phosphate (EC 2.2.1.1)
   enzyme: transketolase [Arabidopsis thaliana], encoded by AT2G45290, AT3G60750
8. D-xylulose 5-phosphate <=> D-ribulose 5-phosphate (EC 5.1.3.1)
   no enzyme is linked to this step in the database
   follows step 4
9. D-ribose 5-phosphate <=> D-ribulose 5-phosphate (EC 5.3.1.6)
   enzyme: ribose-5-phosphate isomerase [Arabidopsis thaliana], encoded by AT2G01290
   follows step 7
10. D-ribulose 5-phosphate + ATP <=> H+ + D-ribulose-1,5-bisphosphate + ADP (EC 2.7.1.19)
   enzyme: phosphoribulokinase [Arabidopsis thaliana], encoded by AT1G32060; evidence: PMID 16258009. Note: The Arabidopsis thaliana gene PRK encoding a phosphoribulokinase (PRK) was expressed in E. coli and purified as monomers. In vitro reconstitution of the PRK complex showed that PRK forms a dimer of apparent mass of 110 kDa under oxidizing conditions (the size was reduced to 97 kDa under reducing conditions). This complex can further be assembled in the chloroplastic glyceraldehyde 3-phosphate dehydrogenase/phosphoribulokinase supracomplex.
   follows step 8
11. D-ribulose-1,5-bisphosphate + CO2 + H2O => 2 3-phospho-D-glycerate + 2 H+ (EC 4.1.1.39)
   enzyme: Ribulose-1,5-biphosphate carboxylase/oxygenase [Chlamydomonas reinhardtii], gene not recorded (protein Rubisco). Note: Ribulose-1,5-biphosphate carboxylase/oxygenase catalyzes the addition of gaseous carbon dioxide to ribulose-1,5-biphosphate (RuBP), generating two molecules of 3-phosphoglyceric acid (3-PGA), and is thus the key enzyme in CO2 assimilation. In Chlamydomonas as in higher plants, the enzyme is hexadecamer composed of eight large subunits and eight small subunits.
12. 3-phospho-D-glycerate + ATP <=> 3-phospho-D-glyceroyl phosphate + ADP (EC 2.7.2.3)
   enzyme: 3-phosphoglycerate kinase [Spinacia oleracea], gene not recorded; inhibited by ATP. Note: A protein with 3-phoshoglycerate kinase activity was purified from a crude extract of spinach (Spinacea oleracea L.). In fact two isoforms of the protein were identified through this procedure: one is chloroplastic (this protein), the other cytosolic (see cytosolic 3-phosphoglycerate kinase). The chloroplastic protein was also purified from isolated chloroplasts, allowing the exact determination of the identity of each crude extract-purified isoform. The chloroplastic protein has a molecular weight of 39 kDa by size exclusion chromatography (41 kDa on SDS-PAGE). The protein is monomeric. Its pH optimum is at 7.5 with a strong drop of activity at higher and lower pH values.
   enzyme: 3-phosphoglycerate kinase [Spinacia oleracea], gene not recorded; inhibited by ATP. Note: A protein with 3-phoshoglycerate kinase activity was purified from a crude extract of spinach (Spinacea oleracea L.). In fact two isoforms of the protein were identified through this procedure: one is cytosolic (this protein), the other chloroplastic (see plastidic 3-phosphoglycerate kinase). The chloroplastic protein was also purified from isolated chloroplasts, allowing the exact determination of the identity of each crude extract-purified isoform. The cytosolic protein has a molecular weight of 39 kDa by size exclusion chromatography (40.7 kDa on SDS-PAGE). The protein is monomeric. Its pH optimum is at 7.5 with a strong drop of activity at higher and lower pH values.
13. 3-phospho-D-glyceroyl phosphate + NADPH + H+ => D-glyceraldehyde 3-phosphate + phosphate + NADP+ (EC 1.2.1.13)
   enzyme: glyceraldehyde-3-phosphate dehydrogenase [Arabidopsis thaliana], encoded by AT3G26650; located in chloroplast; evidence: PMID 16258009. Note: The Arabidopsis thaliana gene GalA-1 encoding a glyceraldehyde 3-phosphate dehydrogenase (GAPDH) GapA was expressed in E. coli, purified as monomers. In vitro reconstitution on the GAPDH complex showed that GalA forms a tetramer of apparent mass of 120 kDa in the presence of NAD or NADP. However, activity is higher in the presence of NADP. The protein is redoc insensitive when treated with thioredoxins but was found to be inactivated by oxidized dithiothreitol and other oxidants, including hydrogen peroxide. This inactivation could not be reverted with reductants and depends on the irreversible oxidation of Cys-149. To date it is not known whether GapA-1 and GapA-2 form homo- or hetero-tetramers in vivo.

Genes (10): AT3G55440, AT2G21170, FINS1, HCEF1, AT3G60750, AT3G55800, AT2G45290, AT2G01290, AT1G32060, AT3G26650

Identifier: CALVIN-PWY
Pathway class: Autotrophic CO2 Fixation; Sugar Biosynthesis
References: PMID 15955527, 21533645, 19796856, 19864261, 11848907, 19587098

Summary:
General Information: Rubisco (ribulose bisphosphate carboxylase/oxygenase) is a bifunctional enzyme that catalyzes both the carboxylation and oxygenation of D-ribulose-1,5-bisphosphate (RuBP). The carboxylation process is generally known as CO2 fixation (this pathway) whereas the oxygenation process is known as photorespiration (photorespiration I). This pathway is the only pathway in plants that can catalyze the net fixation of CO2. Indeed, globally through the action of the metabolic process, three molecules CO2 are combined along with one Pi into a three-carbon sugar phosphate (D-glyceraldehyde 3-phosphate and glycerone phosphate, which interconvert and are also known as triose-P). This cycle occurs in the stroma of the chloroplasts. It is composed of 13 reactions catalyzed by 11 enzymes. The pathway has three distinct phases: (i) one of the major steps of the pathway is the carboxylation of RuBP by Rubisco into two molecules of 3-phospho-D-glycerate; (ii) the reduction of 3-phospho-D-glycerate into triose-P; and (iii) the regeneration of the primary acceptor RuBP. As a result, it takes three turns of the cycle to generate one net molecule of triose-P. This triose-P can have several fates: it can be used (i) to generate more RuBP (five turns of the cycle will generate an additional RuBP molecule if triose-P is reinvested); (ii) to produce starch in the chloroplast (see starch biosynthesis); (iii) to produce sucrose (see PWYQT-4428); or (iv) to be converted into 3-phospho-D-glycerate, thereby generating ATP and reductant [NAD(P)H] (Note: the latter two conversions occur in the cytosol and require triose-P to be exported from the chloroplast via the phosphate translocator in exchange from Pi from the cytosol). The Calvin cycle has many regulatory points of control, some of which are reviewed in. Three factors will be noted here that determine the rate of cycling of the pathway: (i) the rate of utilization of triose-P for the synthesis of carbohydrates and other compounds, (ii) light by way of the electron transport at the level of the redox regulation by the thioredoxin system, the modulation of enzymatic activity by NADPH and ATP, and changes in stromal pH and Mg2+; and (iii) the regulation of Rubisco by CO2 (of which the regulation by CPDQT-10 is an element; see CA1P biosynthesis).
